Regulator: Rigosertib sodium
Type: chemical
Organism: Homo sapiens
Identifier: CID:23696523

Targets:
- Rigosertib sodium (chemical) down-regulates PLK1 by chemical inhibition. Other